Ortholog: inner membrane transport protein
KEGG ortholog K26603
Symbol: yhjV

## Functional classification
KEGG Orthology (KO) > Brite Hierarchies > Protein families: signaling and cellular processes > Transporters
Transporters > Other transporters > Electrochemical potential-driven transporters

## Genes in model organisms
Escherichia coli K-12 MG1655: yhjV

## Cross-references
COG: COG0814
TC: 2.A.42.2.3

## References
Yang L et al. Identification and Engineering of Transporters for Efficient Melatonin Production in Escherichia coli. Front Microbiol 13:880847 (2022) doi:10.3389/fmicb.2022.880847
